fcr
Organism: Homo sapiens
Source: Surfaceome, functional category of intercellular communication
Parent category: receptor

Members (14):
- FCAMR, FCER1A, FCGR1A, FCGR1BP, FCGR2A, FCGR2B, FCGR2C, FCGR3A, FCGR3B, FCGRT, FCRL1, FCRL2, FCRL3, FCRL6